Outlier genes involved in the flavonoid biosynthetic pathway
Genetic Variation Related to High Elevation Adaptation Revealed by Common Garden Experiments in Pinus yunnanensis . Yan-Qiang Sun, et al. Front Genet. 2019;10:1405. PMC7027398, F4

Outlier genes involved in the flavonoid biosynthetic pathway. Enzymes and intermediates are indicated in black. Enzymes in red are identified as targets under divergent selection, with corresponding outlier gene ID in pink. End products are placed in the square. CHS, Chalcone synthase; CHI, chalcone isomerase; F3H, fla-vanone 3-hydroxylase; F3′H, flavonoid-3′-hydroxylase; FLS, flavonol synthase; DFR, dihydroflavonol 4-reductase; LAR, leucoanthocyanidin reductase; ANS, anthocyanidin synthase; ANR, anthocyanidin reductase; UFGT, UDP-glucose: flavonoid 3-O gluco-syltransferase.

Possible Homo sapiens genes, matched automatically to the figure's text: LYST, CHRDL1, PTPRF
